perfluorooctane sulfonic acid (part 37 of 39)
Mus musculus, Comparative Toxicogenomics Database, MeSH C076994

- [perfluorooctane sulfonic acid co-treated with Inulin] results in increased expression of WDR18 mRNA (PMID 36331819)
- [perfluorooctane sulfonic acid co-treated with Pectins] results in increased expression of WDR18 mRNA (PMID 36331819)
- [perfluorooctane sulfonic acid co-treated with Pectins] results in decreased expression of WDR19 mRNA (PMID 36331819)
- [perfluorooctane sulfonic acid co-treated with Cellulose] results in decreased expression of WDR26 mRNA (PMID 36331819)
- [perfluorooctane sulfonic acid co-treated with Cellulose] results in increased expression of WDR27 mRNA (PMID 36331819)
- [perfluorooctane sulfonic acid co-treated with Cellulose] results in increased expression of WDR3 mRNA (PMID 36331819)
- [perfluorooctane sulfonic acid co-treated with Cellulose] results in decreased expression of WDR33 mRNA (PMID 36331819)
- [perfluorooctane sulfonic acid co-treated with Pectins] results in decreased expression of WDR33 mRNA (PMID 36331819)
- [perfluorooctane sulfonic acid co-treated with Cellulose] results in decreased expression of WDR37 mRNA (PMID 36331819)
- [perfluorooctane sulfonic acid co-treated with Cellulose] results in increased expression of WDR45 mRNA (PMID 36331819)
- [perfluorooctane sulfonic acid co-treated with Inulin] results in increased expression of WDR45 mRNA (PMID 36331819)
- [perfluorooctane sulfonic acid co-treated with Inulin] results in increased expression of WDR54 mRNA (PMID 36331819)
- [perfluorooctane sulfonic acid co-treated with Cellulose] results in decreased expression of WDR59 mRNA (PMID 36331819)
- [perfluorooctane sulfonic acid co-treated with Cellulose] results in decreased expression of WDR7 mRNA (PMID 36331819)
- [perfluorooctane sulfonic acid co-treated with Cellulose] results in increased expression of WDR73 mRNA (PMID 36331819)
- [perfluorooctane sulfonic acid co-treated with Cellulose] results in increased expression of WDR77 mRNA (PMID 36331819)
- [perfluorooctane sulfonic acid co-treated with Cellulose] results in decreased expression of WDR82 mRNA (PMID 36331819)
- [perfluorooctane sulfonic acid co-treated with Pectins] results in decreased expression of WDR82 mRNA (PMID 36331819)
- [perfluorooctane sulfonic acid co-treated with Cellulose] results in increased expression of WDR83OS mRNA (PMID 36331819)
- [perfluorooctane sulfonic acid co-treated with Cellulose] results in increased expression of WDR89 mRNA (PMID 36331819)
- [perfluorooctane sulfonic acid co-treated with Cellulose] results in decreased expression of WDR91 mRNA (PMID 36331819)
- [perfluorooctane sulfonic acid co-treated with Pectins] results in increased expression of WDR93 mRNA (PMID 36331819)
- [perfluorooctane sulfonic acid co-treated with Cellulose] results in decreased expression of WDTC1 mRNA (PMID 36331819)
- [perfluorooctane sulfonic acid co-treated with Cellulose] results in increased expression of WEE1 mRNA (PMID 36331819)
- [perfluorooctane sulfonic acid co-treated with Pectins] results in increased expression of WEE1 mRNA (PMID 36331819)
- [perfluorooctane sulfonic acid co-treated with Cellulose] results in increased expression of WFDC17 mRNA (PMID 36331819)
- [perfluorooctane sulfonic acid co-treated with Inulin] results in increased expression of WFDC17 mRNA (PMID 36331819)
- [perfluorooctane sulfonic acid co-treated with Inulin] results in decreased expression of WFDC2 mRNA (PMID 36331819)
- [perfluorooctane sulfonic acid co-treated with Pectins] results in decreased expression of WFDC2 mRNA (PMID 36331819)
- [perfluorooctane sulfonic acid co-treated with Cellulose] results in decreased expression of WFDC21 mRNA (PMID 36331819)
- [perfluorooctane sulfonic acid co-treated with Pectins] results in decreased expression of WFDC21 mRNA (PMID 36331819)
- [perfluorooctane sulfonic acid co-treated with Cellulose] results in increased expression of WFDC3 mRNA (PMID 36331819)
- [perfluorooctane sulfonic acid co-treated with Inulin] results in decreased expression of WFDC3 mRNA (PMID 36331819)
- [perfluorooctane sulfonic acid co-treated with Pectins] results in decreased expression of WHAMM mRNA (PMID 36331819)
- [perfluorooctane sulfonic acid co-treated with Cellulose] results in decreased expression of WNK1 mRNA (PMID 36331819)
- [perfluorooctane sulfonic acid co-treated with Pectins] results in decreased expression of WNK4 mRNA (PMID 36331819)
- [perfluorooctane sulfonic acid co-treated with Cellulose] results in decreased expression of WNT2 mRNA (PMID 36331819)
- [perfluorooctane sulfonic acid co-treated with Pectins] results in decreased expression of WNT2 mRNA (PMID 36331819)
- [perfluorooctane sulfonic acid co-treated with Pectins] results in decreased expression of WNT4 mRNA (PMID 36331819)
- [perfluorooctane sulfonic acid co-treated with Pectins] results in increased expression of WRAP53 mRNA (PMID 36331819)
- [perfluorooctane sulfonic acid co-treated with Cellulose] results in decreased expression of WRNIP1 mRNA (PMID 36331819)
- [perfluorooctane sulfonic acid co-treated with Cellulose] results in decreased expression of WSB1 mRNA (PMID 36331819)
- [perfluorooctane sulfonic acid co-treated with Inulin] results in decreased expression of WSB1 mRNA (PMID 36331819)
- [perfluorooctane sulfonic acid co-treated with Cellulose] results in decreased expression of WSB2 mRNA (PMID 36331819)
- [perfluorooctane sulfonic acid co-treated with Pectins] results in decreased expression of WSCD1 mRNA (PMID 36331819)
- [perfluorooctane sulfonic acid co-treated with Inulin] results in decreased expression of WTIP mRNA (PMID 36331819)
- [perfluorooctane sulfonic acid co-treated with Cellulose] results in decreased expression of WWC1 mRNA (PMID 36331819)
- [perfluorooctane sulfonic acid co-treated with Pectins] results in decreased expression of WWC1 mRNA (PMID 36331819)
- [perfluorooctane sulfonic acid co-treated with Pectins] results in increased expression of WWP1 mRNA (PMID 36331819)
- [perfluorooctane sulfonic acid co-treated with Cellulose] results in increased expression of WWTR1 mRNA (PMID 36331819)
- [perfluorooctane sulfonic acid co-treated with Inulin] results in increased expression of WWTR1 mRNA (PMID 36331819)
- [perfluorooctane sulfonic acid co-treated with Pectins] results in increased expression of WWTR1 mRNA (PMID 36331819)
- [perfluorooctane sulfonic acid co-treated with Pectins] results in decreased expression of XBP1 mRNA (PMID 36331819)
- [perfluorooctane sulfonic acid co-treated with Cellulose] results in decreased expression of XIAP mRNA (PMID 36331819)
- [perfluorooctane sulfonic acid co-treated with Pectins] results in increased expression of XK mRNA (PMID 36331819)
- [perfluorooctane sulfonic acid co-treated with Inulin] results in increased expression of XKR8 mRNA (PMID 36331819)
- [perfluorooctane sulfonic acid co-treated with Cellulose] results in decreased expression of XLR4B mRNA (PMID 36331819)
- [perfluorooctane sulfonic acid co-treated with Cellulose] results in increased expression of XNDC1 mRNA (PMID 36331819)
- [perfluorooctane sulfonic acid co-treated with Inulin] results in decreased expression of XPNPEP1 mRNA (PMID 36331819)
- [perfluorooctane sulfonic acid co-treated with Cellulose] results in decreased expression of XPO1 mRNA (PMID 36331819)
- [perfluorooctane sulfonic acid co-treated with Cellulose] results in increased expression of XRCC4 mRNA (PMID 36331819)
- [perfluorooctane sulfonic acid co-treated with Cellulose] results in increased expression of XRCC5 mRNA (PMID 36331819)
- [perfluorooctane sulfonic acid co-treated with Pectins] results in decreased expression of XRN2 mRNA (PMID 36331819)
- [perfluorooctane sulfonic acid co-treated with Cellulose] results in increased expression of XYLB mRNA (PMID 36331819)
- [perfluorooctane sulfonic acid co-treated with Inulin] results in increased expression of XYLB mRNA (PMID 36331819)
- [perfluorooctane sulfonic acid co-treated with Pectins] results in increased expression of XYLB mRNA (PMID 36331819)
- [perfluorooctane sulfonic acid co-treated with Cellulose] results in increased expression of YAF2 mRNA (PMID 36331819)
- [perfluorooctane sulfonic acid co-treated with Inulin] results in increased expression of YAF2 mRNA (PMID 36331819)
- [perfluorooctane sulfonic acid co-treated with Pectins] results in increased expression of YAF2 mRNA (PMID 36331819)
- [perfluorooctane sulfonic acid co-treated with Cellulose] results in decreased expression of YAP1 mRNA (PMID 36331819)
- [perfluorooctane sulfonic acid co-treated with Pectins] results in decreased expression of YAP1 mRNA (PMID 36331819)
- [perfluorooctanoic acid co-treated with perfluorooctane sulfonic acid co-treated with ammonium 2,3,3,3-tetrafluoro-2-(heptafluoropropoxy)-propanoate co-treated with perfluorobutanesulfonic acid] results in increased expression of YAP1 mRNA (PMID 39141488)
- [perfluorooctanoic acid co-treated with perfluorooctane sulfonic acid co-treated with ammonium 2,3,3,3-tetrafluoro-2-(heptafluoropropoxy)-propanoate co-treated with perfluorobutanesulfonic acid] results in increased expression of YAP1 protein (PMID 39141488)
- [perfluorooctane sulfonic acid co-treated with Cellulose] results in decreased expression of YARS1 mRNA (PMID 36331819)
- [perfluorooctane sulfonic acid co-treated with Pectins] results in decreased expression of YARS1 mRNA (PMID 36331819)
- [perfluorooctane sulfonic acid co-treated with Cellulose] results in increased expression of YBX3 mRNA (PMID 36331819)
- [perfluorooctane sulfonic acid co-treated with Pectins] results in increased expression of YBX3 mRNA (PMID 36331819)
- [perfluorooctane sulfonic acid co-treated with Cellulose] results in increased expression of YDJC mRNA (PMID 36331819)
- [perfluorooctane sulfonic acid co-treated with Pectins] results in increased expression of YDJC mRNA (PMID 36331819)
- [perfluorooctane sulfonic acid co-treated with Cellulose] results in increased expression of YEATS4 mRNA (PMID 36331819)
- [perfluorooctane sulfonic acid co-treated with Cellulose] results in decreased expression of YES1 mRNA (PMID 36331819)
- [perfluorooctane sulfonic acid co-treated with Cellulose] results in decreased expression of YIPF3 mRNA (PMID 36331819)
- [perfluorooctane sulfonic acid co-treated with Cellulose] results in decreased expression of YIPF6 mRNA (PMID 36331819)
- [perfluorooctane sulfonic acid co-treated with Cellulose] results in increased expression of YJEFN3 mRNA (PMID 36331819)
- [perfluorooctane sulfonic acid co-treated with Inulin] results in decreased expression of YJEFN3 mRNA (PMID 36331819)
- [perfluorooctane sulfonic acid co-treated with Cellulose] results in decreased expression of YKT6 mRNA (PMID 36331819)
- [perfluorooctane sulfonic acid co-treated with Cellulose] results in decreased expression of YLPM1 mRNA (PMID 36331819)
- [perfluorooctane sulfonic acid co-treated with Inulin] results in decreased expression of YLPM1 mRNA (PMID 36331819)
- [perfluorooctane sulfonic acid co-treated with Pectins] results in decreased expression of YLPM1 mRNA (PMID 36331819)
- [perfluorooctane sulfonic acid co-treated with Cellulose] results in decreased expression of YOD1 mRNA (PMID 36331819)
- [perfluorooctane sulfonic acid co-treated with Pectins] results in decreased expression of YOD1 mRNA (PMID 36331819)
- [perfluorooctane sulfonic acid co-treated with Cellulose] results in increased expression of YPEL5 mRNA (PMID 36331819)
- [perfluorooctane sulfonic acid co-treated with Inulin] results in decreased expression of YTHDC1 mRNA (PMID 36331819)
- [perfluorooctane sulfonic acid co-treated with Pectins] results in decreased expression of YTHDF1 mRNA (PMID 36331819)
- [perfluorooctane sulfonic acid co-treated with Cellulose] results in increased expression of YWHAG mRNA (PMID 36331819)
- [perfluorooctane sulfonic acid co-treated with Cellulose] results in increased expression of YWHAH mRNA (PMID 36331819)
- [perfluorooctane sulfonic acid co-treated with Pectins] results in increased expression of YWHAH mRNA (PMID 36331819)
- [perfluorooctane sulfonic acid co-treated with Cellulose] results in increased expression of YWHAZ mRNA (PMID 36331819)
- [perfluorooctane sulfonic acid co-treated with Cellulose] results in decreased expression of ZAP70 mRNA (PMID 36331819)
- [perfluorooctane sulfonic acid co-treated with Inulin] results in decreased expression of ZAP70 mRNA (PMID 36331819)
- [perfluorooctane sulfonic acid co-treated with Pectins] results in decreased expression of ZAP70 mRNA (PMID 36331819)
- [perfluorooctane sulfonic acid co-treated with Pectins] results in decreased expression of ZBP1 mRNA (PMID 36331819)
- [perfluorooctane sulfonic acid co-treated with Cellulose] results in decreased expression of ZBTB16 mRNA (PMID 36331819)
- [perfluorooctane sulfonic acid co-treated with Inulin] results in decreased expression of ZBTB2 mRNA (PMID 36331819)
- [perfluorooctane sulfonic acid co-treated with Cellulose] results in increased expression of ZBTB25 mRNA (PMID 36331819)
- [perfluorooctane sulfonic acid co-treated with Inulin] results in decreased expression of ZBTB26 mRNA (PMID 36331819)
- [perfluorooctane sulfonic acid co-treated with Pectins] results in decreased expression of ZBTB26 mRNA (PMID 36331819)
- [perfluorooctane sulfonic acid co-treated with Cellulose] results in decreased expression of ZBTB33 mRNA (PMID 36331819)
- [perfluorooctane sulfonic acid co-treated with Pectins] results in decreased expression of ZBTB39 mRNA (PMID 36331819)
- [perfluorooctane sulfonic acid co-treated with Cellulose] results in decreased expression of ZBTB42 mRNA (PMID 36331819)
- [perfluorooctane sulfonic acid co-treated with Inulin] results in decreased expression of ZBTB42 mRNA (PMID 36331819)
- [perfluorooctane sulfonic acid co-treated with Cellulose] results in decreased expression of ZBTB43 mRNA (PMID 36331819)
- [perfluorooctane sulfonic acid co-treated with Inulin] results in decreased expression of ZBTB43 mRNA (PMID 36331819)
- [perfluorooctane sulfonic acid co-treated with Pectins] results in increased expression of ZBTB44 mRNA (PMID 36331819)
- [perfluorooctane sulfonic acid co-treated with Inulin] results in decreased expression of ZBTB45 mRNA (PMID 36331819)
- [perfluorooctane sulfonic acid co-treated with Cellulose] results in decreased expression of ZBTB48 mRNA (PMID 36331819)
- [perfluorooctane sulfonic acid co-treated with Pectins] results in decreased expression of ZBTB5 mRNA (PMID 36331819)
- [perfluorooctane sulfonic acid co-treated with Cellulose] results in decreased expression of ZBTB7A mRNA (PMID 36331819)
- [perfluorooctane sulfonic acid co-treated with Cellulose] results in decreased expression of ZBTB7B mRNA (PMID 36331819)
- [perfluorooctane sulfonic acid co-treated with Inulin] results in decreased expression of ZBTB7B mRNA (PMID 36331819)
- [perfluorooctane sulfonic acid co-treated with Pectins] results in decreased expression of ZBTB7B mRNA (PMID 36331819)
- [perfluorooctane sulfonic acid co-treated with Cellulose] results in decreased expression of ZBTB7C mRNA (PMID 36331819)
- [perfluorooctane sulfonic acid co-treated with Inulin] results in decreased expression of ZBTB7C mRNA (PMID 36331819)
- [perfluorooctane sulfonic acid co-treated with Inulin] results in increased expression of ZBTB8OS mRNA (PMID 36331819)
- [perfluorooctane sulfonic acid co-treated with Cellulose] results in increased expression of ZC2HC1C mRNA (PMID 36331819)
- [perfluorooctane sulfonic acid co-treated with Cellulose] results in decreased expression of ZC3H11A mRNA (PMID 36331819)
- [perfluorooctane sulfonic acid co-treated with Pectins] results in decreased expression of ZC3H18 mRNA (PMID 36331819)
- [perfluorooctane sulfonic acid co-treated with Cellulose] results in decreased expression of ZC3H7A mRNA (PMID 36331819)
- [perfluorooctane sulfonic acid co-treated with Cellulose] results in decreased expression of ZC3HAV1 mRNA (PMID 36331819)
- [perfluorooctane sulfonic acid co-treated with Cellulose] results in decreased expression of ZCCHC2 mRNA (PMID 36331819)
- [perfluorooctane sulfonic acid co-treated with Inulin] results in decreased expression of ZCCHC2 mRNA (PMID 36331819)
- [perfluorooctane sulfonic acid co-treated with Pectins] results in decreased expression of ZCCHC2 mRNA (PMID 36331819)
- [perfluorooctane sulfonic acid co-treated with Cellulose] results in decreased expression of ZCCHC24 mRNA (PMID 36331819)
- [perfluorooctane sulfonic acid co-treated with Inulin] results in increased expression of ZCCHC4 mRNA (PMID 36331819)
- [perfluorooctane sulfonic acid co-treated with Pectins] results in decreased expression of ZCCHC7 mRNA (PMID 36331819)
- [perfluorooctane sulfonic acid co-treated with Inulin] results in increased expression of ZDHHC16 mRNA (PMID 36331819)
- [perfluorooctane sulfonic acid co-treated with Pectins] results in decreased expression of ZDHHC2 mRNA (PMID 36331819)
- [perfluorooctane sulfonic acid co-treated with Cellulose] results in increased expression of ZDHHC20 mRNA (PMID 36331819)
- [perfluorooctane sulfonic acid co-treated with Inulin] results in increased expression of ZDHHC20 mRNA (PMID 36331819)
- [perfluorooctane sulfonic acid co-treated with Cellulose] results in decreased expression of ZDHHC9 mRNA (PMID 36331819)
- [perfluorooctane sulfonic acid co-treated with Inulin] results in decreased expression of ZEB1 mRNA (PMID 36331819)
- [perfluorooctane sulfonic acid co-treated with Inulin] results in increased expression of ZFAND4 mRNA (PMID 36331819)
- [perfluorooctane sulfonic acid co-treated with Pectins] results in increased expression of ZFAS1 mRNA (PMID 36331819)
- [perfluorooctane sulfonic acid co-treated with Cellulose] results in decreased expression of ZFC3H1 mRNA (PMID 36331819)
- [perfluorooctane sulfonic acid co-treated with Inulin] results in decreased expression of ZFHX2 mRNA (PMID 36331819)
- [perfluorooctane sulfonic acid co-treated with Inulin] results in increased expression of ZFP125 mRNA (PMID 36331819)
- [perfluorooctane sulfonic acid co-treated with Pectins] results in increased expression of ZFP125 mRNA (PMID 36331819)
- [perfluorooctane sulfonic acid co-treated with Cellulose] results in decreased expression of ZFP146 mRNA (PMID 36331819)
- [perfluorooctane sulfonic acid co-treated with Inulin] results in decreased expression of ZFP146 mRNA (PMID 36331819)
- [perfluorooctane sulfonic acid co-treated with Pectins] results in decreased expression of ZFP146 mRNA (PMID 36331819)
- [perfluorooctane sulfonic acid co-treated with Pectins] results in decreased expression of ZFP180 mRNA (PMID 36331819)
- [perfluorooctane sulfonic acid co-treated with Inulin] results in decreased expression of ZFP182 mRNA (PMID 36331819)
- [perfluorooctane sulfonic acid co-treated with Inulin] results in decreased expression of ZFP185 mRNA (PMID 36331819)
- [perfluorooctane sulfonic acid co-treated with Pectins] results in decreased expression of ZFP212 mRNA (PMID 36331819)
- [perfluorooctane sulfonic acid co-treated with Inulin] results in decreased expression of ZFP219 mRNA (PMID 36331819)
- [perfluorooctane sulfonic acid co-treated with Pectins] results in increased expression of ZFP229 mRNA (PMID 36331819)
- [perfluorooctane sulfonic acid co-treated with Pectins] results in decreased expression of ZFP235 mRNA (PMID 36331819)
- [perfluorooctane sulfonic acid co-treated with Cellulose] results in decreased expression of ZFP24 mRNA (PMID 36331819)
- [perfluorooctane sulfonic acid co-treated with Cellulose] results in decreased expression of ZFP280B mRNA (PMID 36331819)
- [perfluorooctane sulfonic acid co-treated with Cellulose] results in increased expression of ZFP280C mRNA (PMID 36331819)
- [perfluorooctane sulfonic acid co-treated with Inulin] results in decreased expression of ZFP280C mRNA (PMID 36331819)
- [perfluorooctane sulfonic acid co-treated with Inulin] results in decreased expression of ZFP296 mRNA (PMID 36331819)
- [perfluorooctane sulfonic acid co-treated with Cellulose] results in decreased expression of ZFP317 mRNA (PMID 36331819)
- [perfluorooctane sulfonic acid co-treated with Pectins] results in decreased expression of ZFP319 mRNA (PMID 36331819)
- [perfluorooctane sulfonic acid co-treated with Cellulose] results in decreased expression of ZFP335OS mRNA (PMID 36331819)
- [perfluorooctane sulfonic acid co-treated with Inulin] results in increased expression of ZFP346 mRNA (PMID 36331819)
- [perfluorooctane sulfonic acid co-treated with Pectins] results in increased expression of ZFP354A mRNA (PMID 36331819)
- [perfluorooctane sulfonic acid co-treated with Pectins] results in decreased expression of ZFP36 mRNA (PMID 36331819)
- [perfluorooctane sulfonic acid co-treated with Pectins] results in decreased expression of ZFP366 mRNA (PMID 36331819)
- [perfluorooctane sulfonic acid co-treated with Cellulose] results in decreased expression of ZFP367 mRNA (PMID 36331819)
- [perfluorooctane sulfonic acid co-treated with Cellulose] results in decreased expression of ZFP36L2 mRNA (PMID 36331819)
- [perfluorooctane sulfonic acid co-treated with Cellulose] results in increased expression of ZFP385B mRNA (PMID 36331819)
- [perfluorooctane sulfonic acid co-treated with Pectins] results in increased expression of ZFP386 mRNA (PMID 36331819)
- [perfluorooctane sulfonic acid co-treated with Cellulose] results in decreased expression of ZFP395 mRNA (PMID 36331819)
- [perfluorooctane sulfonic acid co-treated with Inulin] results in decreased expression of ZFP398 mRNA (PMID 36331819)
- [perfluorooctane sulfonic acid co-treated with Cellulose] results in decreased expression of ZFP41 mRNA (PMID 36331819)
- [perfluorooctane sulfonic acid co-treated with Cellulose] results in decreased expression of ZFP410 mRNA (PMID 36331819)
- [perfluorooctane sulfonic acid co-treated with Cellulose] results in decreased expression of ZFP420 mRNA (PMID 36331819)
- [perfluorooctane sulfonic acid co-treated with Pectins] results in decreased expression of ZFP420 mRNA (PMID 36331819)
- [perfluorooctane sulfonic acid co-treated with Cellulose] results in decreased expression of ZFP422 mRNA (PMID 36331819)
- [perfluorooctane sulfonic acid co-treated with Pectins] results in decreased expression of ZFP422-PS mRNA (PMID 36331819)
- [perfluorooctane sulfonic acid co-treated with Inulin] results in increased expression of ZFP445 mRNA (PMID 36331819)
- [perfluorooctane sulfonic acid co-treated with Cellulose] results in decreased expression of ZFP454 mRNA (PMID 36331819)
- [perfluorooctane sulfonic acid co-treated with Cellulose] results in decreased expression of ZFP456 mRNA (PMID 36331819)
- [perfluorooctane sulfonic acid co-treated with Cellulose] results in increased expression of ZFP51 mRNA (PMID 36331819)
- [perfluorooctane sulfonic acid co-treated with Pectins] results in increased expression of ZFP524 mRNA (PMID 36331819)
- [perfluorooctane sulfonic acid co-treated with Cellulose] results in decreased expression of ZFP526 mRNA (PMID 36331819)
- [perfluorooctane sulfonic acid co-treated with Pectins] results in increased expression of ZFP532 mRNA (PMID 36331819)
- [perfluorooctane sulfonic acid co-treated with Cellulose] results in decreased expression of ZFP551 mRNA (PMID 36331819)
- [perfluorooctane sulfonic acid co-treated with Cellulose] results in decreased expression of ZFP568 mRNA (PMID 36331819)
- [perfluorooctane sulfonic acid co-treated with Inulin] results in decreased expression of ZFP568 mRNA (PMID 36331819)
- [perfluorooctane sulfonic acid co-treated with Cellulose] results in decreased expression of ZFP574 mRNA (PMID 36331819)
- [perfluorooctane sulfonic acid co-treated with Inulin] results in decreased expression of ZFP579 mRNA (PMID 36331819)
- [perfluorooctane sulfonic acid co-treated with Inulin] results in decreased expression of ZFP592 mRNA (PMID 36331819)
- [perfluorooctane sulfonic acid co-treated with Pectins] results in decreased expression of ZFP592 mRNA (PMID 36331819)
- [perfluorooctane sulfonic acid co-treated with Cellulose] results in decreased expression of ZFP597 mRNA (PMID 36331819)
- [perfluorooctane sulfonic acid co-treated with Cellulose] results in decreased expression of ZFP598 mRNA (PMID 36331819)
- [perfluorooctane sulfonic acid co-treated with Pectins] results in decreased expression of ZFP598 mRNA (PMID 36331819)
- [perfluorooctane sulfonic acid co-treated with Cellulose] results in decreased expression of ZFP60 mRNA (PMID 36331819)
- [perfluorooctane sulfonic acid co-treated with Cellulose] results in decreased expression of ZFP609 mRNA (PMID 36331819)
- [perfluorooctane sulfonic acid co-treated with Cellulose] results in decreased expression of ZFP617 mRNA (PMID 36331819)
- [perfluorooctane sulfonic acid co-treated with Pectins] results in decreased expression of ZFP619 mRNA (PMID 36331819)
- [perfluorooctane sulfonic acid co-treated with Pectins] results in decreased expression of ZFP628 mRNA (PMID 36331819)
- [perfluorooctane sulfonic acid co-treated with Cellulose] results in increased expression of ZFP64 mRNA (PMID 36331819)
- [perfluorooctane sulfonic acid co-treated with Cellulose] results in decreased expression of ZFP652 mRNA (PMID 36331819)
- [perfluorooctane sulfonic acid co-treated with Cellulose] results in decreased expression of ZFP664 mRNA (PMID 36331819)
- [perfluorooctane sulfonic acid co-treated with Cellulose] results in decreased expression of ZFP667 mRNA (PMID 36331819)
- [perfluorooctane sulfonic acid co-treated with Cellulose] results in decreased expression of ZFP672 mRNA (PMID 36331819)
- [perfluorooctane sulfonic acid co-treated with Cellulose] results in increased expression of ZFP691 mRNA (PMID 36331819)
- [perfluorooctane sulfonic acid co-treated with Cellulose] results in decreased expression of ZFP703 mRNA (PMID 36331819)
- [perfluorooctane sulfonic acid co-treated with Pectins] results in increased expression of ZFP704 mRNA (PMID 36331819)
- [perfluorooctane sulfonic acid co-treated with Cellulose] results in increased expression of ZFP706 mRNA (PMID 36331819)
- [perfluorooctane sulfonic acid co-treated with Inulin] results in increased expression of ZFP706 mRNA (PMID 36331819)
- [perfluorooctane sulfonic acid co-treated with Pectins] results in increased expression of ZFP706 mRNA (PMID 36331819)
- [perfluorooctane sulfonic acid co-treated with Cellulose] results in decreased expression of ZFP707 mRNA (PMID 36331819)
- [perfluorooctane sulfonic acid co-treated with Pectins] results in decreased expression of ZFP710 mRNA (PMID 36331819)
- [perfluorooctane sulfonic acid co-treated with Inulin] results in decreased expression of ZFP712 mRNA (PMID 36331819)
- [perfluorooctane sulfonic acid co-treated with Cellulose] results in decreased expression of ZFP72 mRNA (PMID 36331819)
- [perfluorooctane sulfonic acid co-treated with Cellulose] results in decreased expression of ZFP729A mRNA (PMID 36331819)
- [perfluorooctane sulfonic acid co-treated with Pectins] results in decreased expression of ZFP738 mRNA (PMID 36331819)
- [perfluorooctane sulfonic acid co-treated with Cellulose] results in decreased expression of ZFP74 mRNA (PMID 36331819)
- [perfluorooctane sulfonic acid co-treated with Cellulose] results in decreased expression of ZFP740 mRNA (PMID 36331819)
- [perfluorooctane sulfonic acid co-treated with Inulin] results in decreased expression of ZFP750 mRNA (PMID 36331819)
- [perfluorooctane sulfonic acid co-treated with Cellulose] results in decreased expression of ZFP770 mRNA (PMID 36331819)
- [perfluorooctane sulfonic acid co-treated with Cellulose] results in decreased expression of ZFP780B mRNA (PMID 36331819)
- [perfluorooctane sulfonic acid co-treated with Pectins] results in increased expression of ZFP781B mRNA (PMID 36331819)
- [perfluorooctane sulfonic acid co-treated with Cellulose] results in increased expression of ZFP791 mRNA (PMID 36331819)
- [perfluorooctane sulfonic acid co-treated with Cellulose] results in increased expression of ZFP809 mRNA (PMID 36331819)
- [perfluorooctane sulfonic acid co-treated with Inulin] results in increased expression of ZFP810 mRNA (PMID 36331819)
- [perfluorooctane sulfonic acid co-treated with Pectins] results in increased expression of ZFP810 mRNA (PMID 36331819)
- [perfluorooctane sulfonic acid co-treated with Cellulose] results in increased expression of ZFP820 mRNA (PMID 36331819)
- [perfluorooctane sulfonic acid co-treated with Cellulose] results in decreased expression of ZFP821 mRNA (PMID 36331819)
- [perfluorooctane sulfonic acid co-treated with Cellulose] results in decreased expression of ZFP846 mRNA (PMID 36331819)
- [perfluorooctane sulfonic acid co-treated with Inulin] results in decreased expression of ZFP85 mRNA (PMID 36331819)
- [perfluorooctane sulfonic acid co-treated with Inulin] results in decreased expression of ZFP865 mRNA (PMID 36331819)
- [perfluorooctane sulfonic acid co-treated with Cellulose] results in decreased expression of ZFP866 mRNA (PMID 36331819)
- [perfluorooctane sulfonic acid co-treated with Cellulose] results in decreased expression of ZFP869 mRNA (PMID 36331819)
- [perfluorooctane sulfonic acid co-treated with Pectins] results in decreased expression of ZFP87 mRNA (PMID 36331819)
- [perfluorooctane sulfonic acid co-treated with Cellulose] results in decreased expression of ZFP871 mRNA (PMID 36331819)
- [perfluorooctane sulfonic acid co-treated with Cellulose] results in decreased expression of ZFP874A mRNA (PMID 36331819)
